Organism: Homo sapiens
Category: Metabolite Pathway / Drug Action

Summary
Clozapine is an H1-antihistamine although it is mostly used as an antipsychotic. H1-antihistamines interfere with the agonist action of histamine at the H1 receptor and are administered to attenuate inflammatory process in order to treat conditions such as allergic rhinitis, allergic conjunctivitis, and urticaria. H1-antihistamines act on H1 receptors in T-cells to inhibit the immune response, in blood vessels to constrict dilated blood vessels, and in smooth muscles of lungs and intestines to relax those muscles. H1-antihistamines interfere with the agonist action of histamine at the H1 receptor and are administered to attenuate inflammatory process in order to treat conditions such as allergic rhinitis, allergic conjunctivitis, and urticaria. Reducing the activity of the NF-κB immune response transcription factor through the phospholipase C and the phosphatidylinositol (PIP2) signalling pathways also decreases antigen presentation and the expression of pro-inflammatory cytokines, cell adhesion molecules, and chemotactic factors. Furthermore, lowering calcium ion concentration leads to increased mast cell stability which reduces further histamine release. First-generation antihistamines readily cross the blood-brain barrier and cause sedation and other adverse central nervous system (CNS) effects (e.g. nervousness and insomnia). Second-generation antihistamines are more selective for H1-receptors of the peripheral nervous system (PNS) and do not cross the blood-brain barrier. Consequently, these newer drugs elicit fewer adverse drug reactions.

Proteins
Nuclear factor NF-kappa-B p105 subunit (NFKB1, P19838); Inositol 1,4,5-trisphosphate receptor type 1 (ITPR1, Q14643); Protein kinase C alpha type (PRKCA, P17252); Voltage-dependent P/Q-type calcium channel subunit alpha-1A (CACNA1A, O00555); Voltage-dependent L-type calcium channel subunit beta-1 (CACNB1, Q02641); Voltage-dependent calcium channel subunit alpha-2/delta-2 (CACNA2D2, Q9NY47); Histamine H1 receptor (HRH1, P35367); Phospholipase

Genes in the diagram
PRKCB, GNAQ, PLCB1

Compounds and other labels in the diagram
Antigen; Calcium; Clozapine; diacylglycerol; Histamine; Inhibition; Inositol 1,4,5-trisphosphate; Phosphatidylinositol 4,5-bisphosphate; Protein

References
PMID 22035879, PMID 7913608, PMID 2174351, PMID 29126136, PMID 11118617, PMID 10760467, PMID 9628581, PMID 7945203, PMID 7852357, PMID 7500840, PMID 11176968, PMID 10049321, PMID 8898206, PMID 1385409, PMID 1309651, PMID 7916667, PMID 9880589, PMID 10766861

Pathway: Clozapine H1-Antihistamine Immune Response Action Pathway (SMP0175109, PW176796)